acetyl-CoA carboxylase

Organism: Escherichia coli K-12

Reactions catalysed:
a biotinylated [BCCP dimer] + Adenosine triphosphate + Hydrogen carbonate => carboxylated-biotinylated [BCCP dimer] + Hydrogen Ion + Adenosine diphosphate + Phosphate

Subunits:
Acetyl-coenzyme A carboxylase carboxyl transferase subunit alpha (accA, UniProt P0ABD5), 2 copies, EC 6.4.1.2. Involved in acetyl-CoA carboxylase activity. Component of the acetyl coenzyme A carboxylase (ACC) complex. First, biotin carboxylase catalyzes the carboxylation of biotin on its carrier protein (BCCP) and then the CO(2) group is transferred by the carboxyltransferase to acetyl-CoA to form malonyl-CoA.
Acetyl-coenzyme A carboxylase carboxyl transferase subunit beta (accD, UniProt P0A9Q5), 2 copies, EC 6.4.1.2. Involved in acetyl-CoA carboxylase activity. Controls translation of mRNA for both itself and the alpha-subunit (accA) by binding to a probable hairpin in the 5' of the mRNA. Binding to mRNA inhibits translation; this is partially relieved by acetyl-CoA. Increasing amounts of mRNA also inhibit enzyme activity.
Biotin carboxylase (accC, UniProt P24182), 2 copies, EC 6.3.4.14; 6.4.1.2. Involved in ligase activity. This protein is a component of the acetyl coenzyme A carboxylase complex; first, biotin carboxylase catalyzes the carboxylation of the carrier protein and then the transcarboxylase transfers the carboxyl group to form malonyl-CoA.
Biotin carboxyl carrier protein of acetyl-CoA carboxylase (accB, UniProt P0ABD8), 2 copies. Involved in acetyl-CoA carboxylase activity. This protein is a component of the acetyl coenzyme A carboxylase complex; first, biotin carboxylase catalyzes the carboxylation of the carrier protein and then the transcarboxylase transfers the carboxyl group to form malonyl-CoA.